Cisplatin (part 1 of 8)
Rattus norvegicus, Comparative Toxicogenomics Database, MeSH D002945

Cisplatin results in decreased expression of mRNA:
- Aass, Acsl5, Acsm1, Adam9, Adamts15, Adgra3, Adgrg2, Adgrg6, Adm, Adra1b, Agap1, Agpat4, Aif1, Aif1l, Ank2, Ankrd1, Anln, Ano2, Aopep, Arhgef2, Arhgef40, Arl11, Asf1b, Asns, Atad2, Atf5, Atp10a, Atp10d, Atp2a2, Atrnl1, Axl, Bcar3, Bcat1, Bcl2a1, Bdh1, Bdh2, Bdnf, Bend5, Bex1, Bex3, Bhlhe41, Bok, C13h1orf21, C1qa, Cabcoco1, Cadps2, Camk2d, Camkmt, Ca14, Ca3, Casp4, Cav1, Cc2d2a, Ccl2, Ccl4, Ccl6, Ccl7, Ccna2, Ccnb1, Cd53, Cd5l, Cdc42ep3, Cdca3, Cdh17, Cdk14, Celf2, Cfap77, Ch25h, Chac1, Chchd6, Chn1, Chsy3, Cish, Clcn4, Cldn2, Cmss1, Cmtm3, Cnn1, Cotl1, Cox6a2, Cpe, Cradd, Crct1, Crppa, Cux1, Cyp26b1, Cyp2c11, Cyp2c12, Dbn1, Diaph3, Dio3, Dis3l2, Dock1, Dpyd, Dscc1, Dtna, Dusp1, Dysf, Dzip1l, Ect2, Edn1, Efemp2, Egr2, Elk3, Emp1, Eno2, Eomes, Epha4, Esam, Etv4, Eva1b, Exo1, Exoc4, Extl1, F3, Fabp4, Fabp5, Fam111a, Fam171a1, Fam25a, Fblim1, Fcer1g, Fcgr3a, Fgf1, Fgf13, Fgf21, Fggy, Fhit, Fhl2, Flnc, Fos, Fst, Fxyd5, Gadd45g, Myzap, Gem, Gfra3, Ggta1, Gins1, Gjb2, Glb1l2, Gna14, Golga4, Gp1bb, Gpr176, Grb10, Gulo, Gulp1, Hacd1, Hamp (PMID 22023808)
- Havcr1, Hsd17b2, Ibsp, Id3, Ifitm1, Igfals, Il18r1, Il1rap, Il1rl1, Inhba, Inhbe, Irag1, Itga9, Itgb2, Jdp2, Kctd15, Kif15, Klf7, Klhl13, Klhl9, Lamb2, Large1, Lcp1, Lgals1, Lilrb4, Limd2, Lims2, Lmcd1, Lmod1, Lox, Loxl2, Lpl, Ltbp1, Map2, Masp1, Mat1a, Mcam, Mcm3, Mcm5, Me3, Mecom, Melk, Mex3b, Mical1, Mid1, Mis18a, Mme, Mmp12, Mmp9, Mms22l, Mpzl2, Ms4a6b, Msi2, Msra, Mthfd1l, Mthfd2, Myl9, Myof, Nbl1, Ndnf, Nefl, Nefm, Nes, Nexn, Nid1, Nkrf, Npas2, Nubpl, Nupr1, Oxct1, Pbx1, Pcbp3, Pclaf, Pcolce, Pcsk1, Pcsk9, Pdlim7, Pdzrn3, Pf4, Phf24, Phgdh, Pilra, Pla2r1, Plaat5, Plau, Plcb1, Plcb4, Plekho1, Plscr2, Pmf1, Podn, Poglut3, Pole2, Popdc2, Pou3f3, Ppp1r18, Ppp2r3a, Prkar1b, Prkcb, Prnd, Prss23, Prss32, Psat1, Psph, Ptprd, Ptprg, Ptprz1, Pwwp2b, Pxdn, Pycr1, Qprt, Rabgap1l, Racgap1, Rad51, Rasl11b, Rbpms, Rcan2, Reln, Rem2, Rflnb, Rgs1, Rgs3, Rrm2, Runx1, Sap30l, Scd, Sdc3, Septin4, Serpinb9b, Serpine1, Sertad4, Sh3bgr, Sh3kbp1, Shank2, Siglecg, Ska1, Slamf6, Slc24a3, Slc25a23, Slc30a3, Slc7a1, Slc7a3, Slc7a7, Slco3a1, Smad7, Smtn, Smyd3, Sncg, Sned1, Socs2 (PMID 22023808)
- Sorbs1, Sphk1, Spn, Spon2, Spp1, Ssbp2, Sugct, Sult1d1, Synpo2, Tbx15, Tceal8, Tcf3, Tcf7, Tfdp2, Tgfb1i1, Timp2, Tln2, Tm9sf3, Tmem150c, Tmem163, Tmod1, Tmsb15b2, Tnc, Tns1, Top2a, Tox3, Tp53i11, Tpm1, Tpm2, Tpm3, Trappc9, Trib2, Trib3, Trpv2, Tsc22d3, Tspan2, Ttk, Ubash3b, Ube2c, Uggt2, Unc79, Vil1, Vldlr, Vopp1, Wdpcp, Wls, Wnt11, Xkr5, Zbtb7c, Zcchc24, Zfp36l2, Zfta (PMID 22023808)
- Atp1a1, Atp1b3, Bcl2l1, Blmh, Ccnd1, Cdc42, Clu, Cyb5a, Cyb5r3, mt-Cytb, Dusp6, Hsd17b4, Map3k1, Map3k12, Msh2, Mt1a, Nckap1, Nfkb1, Nfkbia, Pawr, Scd2, Stk39, Vim (PMID 18172885)
- Mir141, Mir143, Mir144, Mir145, Mir148a, Mir203, Mir205, Mir23b, Mir27b, Mir3473, Mir451a, Mir743b, Mirlet7c-1, Mirlet7c-2 (PMID 27397436)
- Calb1, Cat, Ccn1, Cyp2d4, Egf, G6pc1, Ghr, Jun, Klk1b3, Oat, Odc1, Rgn, Slco1a1 (PMID 18289764)
- Camk2a, Camk2b, Map2k6, Mapk10, Rab3b, Slc17a7, Snap25, Syn2, Syp, Syt2 (PMID 23558232)
- Acadm, Acat1, Acsm2, Acsm3, Echs1, Pecr, Ppara (PMID 36006825)
- Cltrn, Hnf1a, Hnf1b, Slc5a1, Slc5a2, Slc6a18 (PMID 18656965)
- Cyp11a1, Hsd17b3, Hsd3b1, Il10, Nfe2l2, Star (PMID 32565124)
- Calr, Canx, Cdo1, Hsp90b1, Tat (PMID 18246545)
- Il18, Il2, Il7, Mdm2 (PMID 35842499)
- Alas2, Cdc25b, Hbb-b1 (PMID 21296123)
- Bambi, Mir29b1, Mir9-1 (PMID 32259551)
- Bcl2, Sod1, Sod3 (PMID 23603837)
- Abcc2, Ercc6 (PMID 26739623)
- Casp1, Rela (PMID 36270770)
- Creb1, Sirt1 (PMID 33522649)
- Gclm, Ppargc1a (PMID 33661552)
- Hmox1, Nqo1 (PMID 33952797)
- Mir196a1, Mir196b (PMID 24863737)
- Mir26b, Mirlet7b (PMID 32777238)
- Ppard (PMID 36228751)
- Slc22a6, Slc22a8 (PMID 22992436)
- Aqp2 (PMID 21272267)
- Ctnna1 (PMID 24973089)
- Gpx1 (PMID 16837816)
- Gsr (PMID 25737657)
- Gsta1 (PMID 1394205)
- Hsd3b7 (PMID 36122812)
- Il1b (PMID 25051504)
- Kl (PMID 39645019)
- Pparg (PMID 22989705)
- Ppib (PMID 15033597)
- Ptgs2 (PMID 21256724)
- Sirt3 (PMID 36800006)

Cisplatin results in increased expression of mRNA:
- Bcl3, Btg2, Mdm2, Mir101a, Mir106b, Mir107, Mir125a, Mir128-1, Mir130a, Mir133a1, Mir133b, Mir135a2, Mir135b, Mir139, Mir141, Mir145, Mir146a, Mir146b, Mir148a, Mir148b, Mir150, Mir152, Mir155, Mir15a, Mir15b, Mir16-2, Mir182, Mir184, Mir185, Mir186, Mir188, Mir190b, Mir195, Mir196a1, Mir19a, Mir200a, Mir200b, Mir200c, Mir203, Mir204, Mir207, Mir20a, Mir21, Mir210, Mir215, MIR218, Mir221, Mir222, Mir223, Mir23b, Mir26a1, Mir27a, Mir27b, Mir28, Mir29a, Mir29c, Mir301a, Mir301b, Mir30b, Mir30d, Mir30e, Mir31, Mir320a, Mir324, Mir327, Mir331, Mir339, Mir342, Mir345, Mir34a, Mir34b, Mir34c, Mir361, Mir363, Mir365b, Mir375, Mir383, Mir409, Mir410, Mir411, Mir429, Mir451a, Mir484, Mir494, Mir499a, Mir500, Mir505, Mir652, Mir667, Mir708, MIR744, Mir872, Mir99a, Mir99b, Mirlet7b, Mirlet7d, Mirlet7e, Mirlet7i, Smoc2, Tnc (PMID 24880025)
- Abcc2, Abhd5, Acaa2, Adam8, Aldh1a7, Apeg3, Aqp11, Aqp8, Arg1, Arg2, Bptf, Cbx6, Cdk12, Cib2, Creg1, Cxcl10, Cxcl11, Cym, Cyp2c13, Cyp2d1, Cyp2e1, Ddit4l, Fmc1, Gas5, Gsta2, Gsta5, Gstt2, H1f0, H1f10, H2ac25, Hapln3, Hist2h2aa2, Hjv, Hsdl2, Hspa2, Idh1, Igsf3, Il6, Itpka, Lrp11, Lrrc51, Luc7l3, Ly6i, Mt2, Nptxr, Nudt11, Nxpe4, Pbld1, Pln, Ppl, Rassf10, Ripk4, Rsad2, S1pr1, Sert1, Spata2L, Srgn, Srxn1, Sult1b1, Tchh, Tmx4, Txnrd1, Zswim5 (PMID 22023808)
- Abcb1b, Akr1b1, Ccng1, Cdkn1a, Cited2, Cycs, Ddit3, Eif4ebp1, Fos, Grpel1, Hmox1, Hras, Hspa1a, Hspa1b, Hspb1, Mapk6, Nqo1, Odc1, Pcna, Rara, Rrad (PMID 18172885)
- Mir130b, Mir140, Mir17, Mir183, Scarna15, Mir191, Mir192, Mir193a, Mir20b, Mir25, Mir26b, Mir30a, Mir320a, Mir328, Mir335, Mir340, Mir378, Mir532, Mir7-1, Mir93, Mirlet7a1 (PMID 24863737)
- A2m, Aldh1a1, Anxa5, Bmp1, Cd24, Cd44, Clu, Cp, Fn1, Gadd45a, Lcn2, Mgp, Mt1a, Spp1, Timp1, Tmsb10, Ugt1a1, Vcam1, Vim (PMID 18289764)
- Mir128-2, Mir134, Mir151, Mir181b1, Mir181b2, Mir22, Mir378, Mir431, Mir6215, Mir702, Mir92b, Mirlet7g, Scarna15 (PMID 27397436)
- Casp12, Cybb, Hspa5, Il1b, Nox1 (PMID 23603837)
- Acta2, Ptch1, Shh, Smo (PMID 31612257)
- Bax, Ercc1, Ercc5, Slc31a1 (PMID 26739623)
- Il10, Il11, Il4, Plk2 (PMID 35842499)
- Calr, Os9, Uggt1 (PMID 33631298)
- Eif2ak3, Ern1, Xbp1 (PMID 37561086)
- Fas, Faslg, Tnf (PMID 12684229)
- Hif1a, Slc2a2, Slc2a9 (PMID 18656965)
- Ager, Hmgb1 (PMID 39645019)
- Akr7a3, Ephx1 (PMID 18246545)
- Casp3, Nos2 (PMID 26612654)
- Mknk2, Noxo1 (PMID 21993003)
- Ptgs2, Tlr4 (PMID 28371137)
- Abcc4 (PMID 28414026)
- Birc5 (PMID 20514400)
- Bnip3 (PMID 21575413)
- Foxo3 (PMID 33522649)
- Gsta3 (PMID 1394205)
- Havcr1 (PMID 15033597)
- Jun (PMID 19383537)
- Myd88 (PMID 32259551)
- Nfe2l2 (PMID 24291008)
- Nfkb1 (PMID 26120027)
- Nos1 (PMID 19038279)
- Nox4 (PMID 25184746)
- Rarb (PMID 21865574)
- Rela (PMID 32565124)
- Slc1a5 (PMID 21080177)
- Tgfb1 (PMID 21256724)
- Tgfbr1 (PMID 32777238)
- Tp53 (PMID 25640527)

Cisplatin results in increased expression of protein:
- Abl1, Aco2, Acox2, Adh1c, Akr1c14, Apmap, Apob, Arg1, Ass1, Atp5f1a, Atp5me, Atp5mg, Atp5mk, Atp5po, Baat, Bhmt, Cand1, Ca3, Cat, Cd81, Ces1d, Comt, mt-Co2, Cth, Cyp2c13, Cyp2d1, Decr1, Ech1, Echs1, Eci1, Ehhadh, Fabp1, Fasn, Fbp1, Gstz1, H2bc4, Hadh, Hist1h2af, Hoga1, Hsd11b1, Hsd17b12, Mdh2, Mttp, Myl6, mt-Nd1, Ndufa9, Ndufv2, Pccb, Pon1, Prdx1, Prdx5, Prxl2a, Rap1a, Rdh7, Rps4x, Sfxn1, Slc25a1, Slc25a10, Slc25a13, Slc27a5, Ssr1, Tuba1a, Tubb3, Tubb6, Ugt1a1, UGT2B17, Ugt2b34, Ugt2b35, Uqcrc1 (PMID 22023808)
- Ager, Cdkn2a, Lhb, Lmna, Pik3r1 (PMID 36567042)
- Atg5, Becn1, Bnip3, Hif1a, Map1lc3a (PMID 25598344)
- Clu, Havcr1, Lcn2, Syngr2, Vim (PMID 15033597)
- Myd88, Smad2, Tgfbr1, Tlr4 (PMID 32259551)
- Acta2, Parp1, Tgfb1 (PMID 29599129)
- Calr, Hnrnpc, Nucb1 (PMID 17321087)
- Casp12, Ccl2, Hspa5 (PMID 23603837)
- Cst3, Faslg, Il18 (PMID 29216766)
- Fis1, Pink1, Prkn (PMID 28698153)
- Pcna, Sirt1, Wrn (PMID 21416250)
- Abcb1a, Pou2f2 (PMID 30452898)
- Ace, Slc31a1 (PMID 38437957)
- Bbc3, Tp53 (PMID 20650967)
- Calb1, Timp1 (PMID 23287709)
- Casp1, Nlrp3 (PMID 30842369)
- Casp8, Casp9 (PMID 21525749)
- Cdkn1a, Plk2 (PMID 35842499)
- Ddit3, Uggt1 (PMID 33631298)
- F3, Vcam1 (PMID 36122812)
- Fshb, Ptgs2 (PMID 33587916)
- Gli1, Gli2 (PMID 31612257)
- Il1b, Il6 (PMID 28371137)
- Map3k7, Mtor (PMID 32777238)
- Nfe2l2, Rela (PMID 27616468)
- Abcc2 (PMID 22992436)
- Abcc4 (PMID 39182635)
- Alb (PMID 39978533)
- Bax (PMID 12690470)
- Bcl2 (PMID 28414026)
- Casp3 (PMID 16787641)
- Ctnnb1 (PMID 31103702)
- Epo (PMID 2206997)
- Fah (PMID 25677510)
- Fos (PMID 19383537)
- Gpt (PMID 17604343)
- Gsk3b (PMID 39608515)
- Gsta3 (PMID 1394205)
- Hmox1 (PMID 16837816)
- Hsp90b1 (PMID 37561086)
- Hspd1 (PMID 18992762)
- Ikbkb (PMID 33522649)
- Nfkb1 (PMID 37915485)
- Nos2 (PMID 19535489)
- Rac1 (PMID 37102204)
- Slc22a19 (PMID 23649842)
- Slc2a2 (PMID 32860823)
- Spp1 (PMID 11231351)
- Sqstm1 (PMID 30291731)
- Tnf (PMID 19356226)
- Tnfsf10 (PMID 34047436)
- Tnni3 (PMID 21034734)
- Xbp1 (PMID 17567590)
- Xdh (PMID 25640527)

Cisplatin results in decreased expression of protein:
- Ahnak, Basp1, Cald1, Clu, Ctnna1, Ctsb, Ddx5, Hnrnpa2b1, Hnrnpab, Hnrnpf, Lmna, Luzp1, Nucleolin, Ptbp1, Suox, Tagln, Tpm1, Tpm3, Ybx1 (PMID 22023808)
- Cyp11a1, Fshb, Lhb, Star (PMID 32565124)
- Ptpdc1, Rasl12, Rassf5, Rnh1 (PMID 17321087)
- Aqp2, Ptges, Slc12a1 (PMID 21272267)
- Cdc42, Rac1, Smad2 (PMID 23628706)
- Bcl2, Hspa1a (PMID 12690470)
- Cat, Gsr (PMID 15027813)
- Dnmt1, Pcna (PMID 19723570)
- Hmox1, Sirt1 (PMID 39978533)
- Mapk1, Mapk3 (PMID 19428505)
- Mdm2, Plk1 (PMID 35842499)
- Nphs1, Synpo (PMID 37102204)
- Prl, Tshb (PMID 33587916)
- Slc22a6, Slc22a8 (PMID 22992436)
- Slc22a7, Slc47a1 (PMID 39182635)
- ABCB1 (PMID 33965372)
- Abcb1b (PMID 9815817)
- Alb (PMID 29852128)
- Amh (PMID 36567042)
- Bcl2l1 (PMID 19578154)
- Becn1 (PMID 39645019)
- Bmi1 (PMID 39608515)
- Capn2 (PMID 17567590)
- Cygb (PMID 33522649)
- Egf (PMID 15033597)
- Foxo3 (PMID 39102946)
- Gast (PMID 23022014)
- Gja1 (PMID 15082077)
- Gsta1 (PMID 1394205)
- Il10 (PMID 27616468)
- Nfe2l2 (PMID 32259551)
- Nfkbia (PMID 32418911)
- Ngf (PMID 14654561)
- Opa1 (PMID 28698153)
- Pparg (PMID 31103702)
- Ptgs2 (PMID 21256724)
- Ret (PMID 17555550)
- Sirt3 (PMID 36800006)
- Slc22a19 (PMID 23649842)
- Sod2 (PMID 36372261)
- Tnf (PMID 25051504)

Cisplatin results in increased secretion of protein:
- Afm, Ahsg, Ambp, C3, Ces1c, Clu, Cp, Gc, Hp, Hpx, Igg-2a, Lcn2, Kng2, Orm1, Plg, Rup2, Sod1, Spp1, Tf, Ttr (PMID 28885000)
- Calca, Tnf (PMID 36228751)
- Edn1 (PMID 28902463)
- Havcr1 (PMID 20438795)

Cisplatin results in decreased activity of protein:
- G6pd, Lap3 (PMID 33832332)
- Gsr, H6pd (PMID 21640567)
- Alad (PMID 23229315)
- Capn2 (PMID 17567590)
- Cat (PMID 16158393)
- Cs (PMID 32860823)
- Cyp2e1 (PMID 24882083)
- Nqo1 (PMID 25184746)
- Sirt1 (PMID 33661552)
- Txnrd1 (PMID 16085187)

Cisplatin affects the expression of protein:
- Ccl5, Cxcl10, Il10, Il6, Lep (PMID 25051504)
- Bax, Bcl2, Keap1, Nfe2l2 (PMID 30125553)
- Epo (PMID 20020992)
- Hnf1b (PMID 28119452)
- Hspa5 (PMID 20071420)

Cisplatin results in increased phosphorylation of protein:
- Ikbkb, Rela (PMID 28119452)
- Mapk1, Mapk3 (PMID 16154539)
- Mapk8, Mapk9 (PMID 15147517)
- Akt1 (PMID 30125553)
- Gsk3b (PMID 39608515)
- Jun (PMID 9751194)
- Mtor (PMID 39645019)
- Tp53 (PMID 33393703)

Cisplatin results in increased expression of protein modified form:
- Atm, Atr, Cdkn3, Chek1, Chek2, H2ax, Mapk8, Mapk9, Tp53 (PMID 26739623)
- Casp3 (PMID 28414026)
- Map1lc3b (PMID 29476062)

Cisplatin affects the expression of mRNA:
- Clu, Cyp3a23-3a1, Gstm2, Spp1 (PMID 20623750)
- Ephx1, Pcna (PMID 18246545)
- Igfbp1, Igkc (PMID 18289764)
- Ccl2 (PMID 25051504)
- Psmb4 (PMID 18172885)
- Slc22a2 (PMID 22005293)

Cisplatin results in increased activity of protein:
- G6pc1, Tat (PMID 32860823)
- Casp3 (PMID 17604343)
- Cat (PMID 22013135)
- CXCL8 (PMID 12684229)
- Gpt (PMID 32259551)
- Gsr (PMID 30125553)
- Hk1 (PMID 33832332)
- Hmox1 (PMID 33757793)
- Mpo (PMID 20676799)

Cisplatin results in increased expression of:
- Mir140, Mir192, Mir210, Mir221, Mir222, Mir34c (PMID 33367795)
- Casp3, Tnf (PMID 24632086)
- Nos2 (PMID 25130312)
- Sqstm1 (PMID 39102946)

Cisplatin results in decreased phosphorylation of protein:
- Prkaa1, Ulk1 (PMID 39645019)
- Akt1 (PMID 39102946)
- Mapk1 (PMID 19578154)
- Rps6kb1 (PMID 29476062)

Cisplatin results in increased cleavage of protein:
- Casp3, Parp1 (PMID 23628706)
- Casp12 (PMID 33631298)
- Casp9 (PMID 25184746)
- Prkcd (PMID 19578154)

Cisplatin affects the localization of protein:
- Cdkn1a, Plk2 (PMID 35842499)
- Cycs (PMID 19578154)
- Slc2a4 (PMID 36800006)

Cisplatin results in increased acetylation of protein:
- Foxo3 (PMID 39978533)
- Ppargc1a (PMID 33661552)
- Tp53 (PMID 21416250)

Cisplatin results in decreased expression of:
- Pink1, Ppargc1a, Prkn (PMID 39102946)

Cisplatin results in decreased expression of protein modified form:
- Map1lc3b (PMID 32777238)
- Ptk2 (PMID 23628706)

Cisplatin results in decreased secretion of protein:
- Alb (PMID 28902463)

Cisplatin affects the cleavage of protein:
- Casp12 (PMID 20071420)

Cisplatin results in increased cleavage of mRNA:
- Casp3 (PMID 36800006)

Cisplatin results in decreased lipidation of protein:
- Cd59b (PMID 27931811)

Cisplatin affects the expression of:
- Mir34c (PMID 30169741)

Cisplatin affects the localization of protein modified form:
- Nfe2l2 (PMID 35842499)

Cisplatin results in increased export of protein:
- Oga (PMID 29599129)

Cisplatin results in increased mutagenesis of gene:
- Piga (PMID 23677247)

Interactions in context:
- ABCB1 protein results in decreased susceptibility to Cisplatin (PMID 11455017)
- [Diethylnitrosamine co-treated with Cisplatin] results in increased expression of ABCB1 protein (PMID 11818250)
- Omeprazole promotes the reaction [Cisplatin results in increased expression of ABCB1A protein] (PMID 30452898)
- ABCC1 protein results in decreased susceptibility to Cisplatin (PMID 11455017)
- ABCC2 protein results in decreased susceptibility to Cisplatin (PMID 11455017)
- formononetin promotes the reaction [Cisplatin results in increased expression of ABCC2 mRNA] (PMID 28414026)
- JBP 485 promotes the reaction [Cisplatin results in increased expression of ABCC2 mRNA] (PMID 22992436)
- JBP 485 promotes the reaction [Cisplatin results in increased expression of ABCC2 protein] (PMID 22992436)
- Lovastatin promotes the reaction [Cisplatin results in decreased expression of ABCC2 mRNA] (PMID 26739623)
- formononetin promotes the reaction [Cisplatin results in increased expression of ABCC4 mRNA] (PMID 28414026)
- Melatonin inhibits the reaction [Cisplatin results in decreased expression of ACADM mRNA] (PMID 36006825)
- Melatonin inhibits the reaction [Cisplatin results in decreased expression of ACAT1 mRNA] (PMID 36006825)
- Ondansetron inhibits the reaction [Cisplatin results in increased expression of ACE protein] (PMID 38437957)
- Melatonin inhibits the reaction [Cisplatin results in decreased expression of ACSM2 mRNA] (PMID 36006825)
- 5-aminoisoquinoline inhibits the reaction [Cisplatin results in increased expression of ACTA2 protein] (PMID 29599129)
- [Arsenic Trioxide co-treated with Curcumin] inhibits the reaction [Cisplatin results in increased expression of ACTA2 mRNA] (PMID 31612257)
- Arsenic Trioxide inhibits the reaction [Cisplatin results in increased expression of ACTA2 mRNA] (PMID 31612257)
- Arsenic Trioxide inhibits the reaction [Cisplatin results in increased expression of ACTA2 protein] (PMID 31612257)
- Arsenic Trioxide promotes the reaction [Curcumin inhibits the reaction [Cisplatin results in increased expression of ACTA2 protein]] (PMID 31612257)
- Curcumin inhibits the reaction [Cisplatin results in increased expression of ACTA2 mRNA] (PMID 31612257)
- Curcumin inhibits the reaction [Cisplatin results in increased expression of ACTA2 protein] (PMID 31612257)
- Curcumin promotes the reaction [Arsenic Trioxide inhibits the reaction [Cisplatin results in increased expression of ACTA2 protein]] (PMID 31612257)
- 3-methyladenine inhibits the reaction [Berberine inhibits the reaction [Cisplatin results in increased expression of AGER mRNA]] (PMID 39645019)
- Berberine inhibits the reaction [Cisplatin results in increased expression of AGER mRNA] (PMID 39645019)
- er-xian decoction inhibits the reaction [Cisplatin results in increased expression of AGER protein] (PMID 36567042)
- Estradiol inhibits the reaction [Cisplatin results in increased expression of AGER protein] (PMID 36567042)
- Linagliptin inhibits the reaction [Cisplatin results in decreased phosphorylation of AKT1 protein] (PMID 39102946)
- 2-benzylidene-4-phenyl-1,3-diselenole inhibits the reaction [Cisplatin results in decreased activity of ALAD protein] (PMID 23229315)
- montelukast inhibits the reaction [Cisplatin results in decreased secretion of ALB protein] (PMID 28902463)
- theaflavin inhibits the reaction [Cisplatin results in increased expression of ALB protein] (PMID 39978533)
- Venlafaxine Hydrochloride inhibits the reaction [Cisplatin results in decreased expression of ALB protein] (PMID 29852128)
- er-xian decoction inhibits the reaction [Cisplatin results in decreased expression of AMH protein] (PMID 36567042)
- Estradiol inhibits the reaction [Cisplatin results in decreased expression of AMH protein] (PMID 36567042)
- Atenolol inhibits the reaction [Cisplatin results in increased secretion of and results in increased activity of AMY1A protein] (PMID 21173550)
- Cisplatin results in increased secretion of and results in increased activity of AMY1A protein (PMID 21173550)
- saponin Rb1, Panax notoginsenoside promotes the reaction [Cisplatin results in increased expression of ATG5 protein] (PMID 25598344)
- Lovastatin inhibits the reaction [Cisplatin results in increased expression of ATM protein modified form] (PMID 26739623)
- Lovastatin inhibits the reaction [Cisplatin results in increased expression of ATR protein modified form] (PMID 26739623)
- crocin inhibits the reaction [Cisplatin results in decreased expression of BAMBI mRNA] (PMID 32259551)
- 1,3-dimethylthiourea inhibits the reaction [Cisplatin results in increased expression of BAX protein] (PMID 18992762)
- 2-tert-butylhydroquinone inhibits the reaction [Cisplatin results in increased expression of BAX mRNA] (PMID 32565124)
- 3-methyladenine inhibits the reaction [Berberine inhibits the reaction [Cisplatin results in increased expression of BAX protein]] (PMID 39645019)
- 6-chloro-2,3,4,9-tetrahydro-1H-carbazole-1-carboxamide inhibits the reaction [betanin inhibits the reaction [Cisplatin results in increased expression of BAX protein]] (PMID 33661552)
- Berberine inhibits the reaction [Cisplatin results in increased expression of BAX protein] (PMID 39645019)
- betanin inhibits the reaction [Cisplatin results in increased expression of BAX protein] (PMID 33661552)
- chelerythrine inhibits the reaction [sodium arsenite inhibits the reaction [Cisplatin results in increased expression of BAX protein]] (PMID 12690470)
- [epigallocatechin gallate co-treated with coenzyme Q10] inhibits the reaction [Cisplatin results in increased expression of BAX protein] (PMID 33393703)
- er-xian decoction inhibits the reaction [Cisplatin results in increased expression of BAX protein] (PMID 36567042)
- Estradiol inhibits the reaction [Cisplatin results in increased expression of BAX protein] (PMID 36567042)
- fisetin inhibits the reaction [Cisplatin results in increased expression of BAX protein] (PMID 25184746)
- formononetin inhibits the reaction [Cisplatin results in increased expression of BAX protein] (PMID 28414026)
- Grape Seed Proanthocyanidins inhibits the reaction [Cisplatin results in increased expression of BAX protein] (PMID 28371137)
- Lovastatin promotes the reaction [Cisplatin results in increased expression of BAX mRNA] (PMID 26739623)
- Melatonin inhibits the reaction [Cisplatin results in increased cleavage of BAX protein] (PMID 36006825)
- Metformin inhibits the reaction [Cisplatin results in increased expression of BAX mRNA] (PMID 36800006)
- Metformin inhibits the reaction [Cisplatin results in increased expression of BAX protein] (PMID 36800006)
- picolinic acid inhibits the reaction [Cisplatin results in increased expression of BAX protein] (PMID 20817559)
- Resveratrol inhibits the reaction [Cisplatin results in increased expression of BAX protein] (PMID 33587916)
- rhoifolin inhibits the reaction [Cisplatin results in increased expression of BAX mRNA] (PMID 37915485)
- Roflumilast inhibits the reaction [Cisplatin results in increased expression of BAX mRNA] (PMID 33757793)
- Roflumilast inhibits the reaction [Cisplatin results in increased expression of BAX protein] (PMID 33757793)
- salvianolic acid B inhibits the reaction [Cisplatin results in increased expression of BAX protein] (PMID 33952797)
- SB 203580 inhibits the reaction [Cisplatin results in increased expression of BAX protein] (PMID 19428505)
- SB 203580 promotes the reaction [Cisplatin results in increased expression of BAX protein] (PMID 19578154)
- Sildenafil Citrate inhibits the reaction [Cisplatin results in increased expression of BAX protein] (PMID 19152827)
- sodium arsenite inhibits the reaction [Cisplatin results in increased expression of BAX protein] (PMID 12690470)
- Tadalafil inhibits the reaction [Cisplatin results in increased expression of BAX mRNA] (PMID 32621855)
- theaflavin inhibits the reaction [Cisplatin results in increased expression of BAX protein] (PMID 39978533)
- U 0126 inhibits the reaction [Cisplatin results in increased expression of BAX protein] (PMID 19428505)
- uranyl acetate inhibits the reaction [Cisplatin results in increased expression of BAX protein] (PMID 12690470)
- Venlafaxine Hydrochloride inhibits the reaction [Cisplatin results in increased expression of BAX protein] (PMID 29852128)
- zinc protoporphyrin inhibits the reaction [Tadalafil inhibits the reaction [Cisplatin results in increased expression of BAX mRNA]] (PMID 32621855)
- 2-tert-butylhydroquinone inhibits the reaction [Cisplatin results in decreased expression of BCL2 mRNA] (PMID 32565124)
- 3-methyladenine inhibits the reaction [Berberine inhibits the reaction [Cisplatin results in decreased expression of BCL2 protein]] (PMID 39645019)
- 6-chloro-2,3,4,9-tetrahydro-1H-carbazole-1-carboxamide inhibits the reaction [betanin inhibits the reaction [Cisplatin results in decreased expression of BCL2 protein]] (PMID 33661552)
- BCL2 protein results in decreased susceptibility to Cisplatin (PMID 15315938)
- Berberine inhibits the reaction [Cisplatin results in decreased expression of BCL2 protein] (PMID 39645019)
- betanin inhibits the reaction [Cisplatin results in decreased expression of BCL2 protein] (PMID 33661552)
- chelerythrine inhibits the reaction [sodium arsenite inhibits the reaction [Cisplatin results in decreased expression of BCL2 protein]] (PMID 12690470)
- Cisplatin results in increased phosphorylation of and results in decreased activity of BCL2 protein (PMID 19428505)
- [CTNNA1 protein affects the susceptibility to Cisplatin] which results in decreased expression of BCL2 protein (PMID 27989596)
- Eicosanoids analog inhibits the reaction [Cisplatin results in decreased expression of BCL2 mRNA] (PMID 23603837)
- [epigallocatechin gallate co-treated with coenzyme Q10] inhibits the reaction [Cisplatin results in decreased expression of BCL2 protein] (PMID 33393703)
- er-xian decoction inhibits the reaction [Cisplatin results in decreased expression of BCL2 protein] (PMID 36567042)
- Estradiol inhibits the reaction [Cisplatin results in decreased expression of BCL2 protein] (PMID 36567042)
- fisetin inhibits the reaction [Cisplatin results in decreased expression of BCL2 protein] (PMID 25184746)
- formononetin promotes the reaction [Cisplatin results in increased expression of BCL2 protein] (PMID 28414026)
- FSCN2 protein inhibits the reaction [[CTNNA1 protein affects the susceptibility to Cisplatin] which results in decreased expression of BCL2 protein] (PMID 27989596)
- Grape Seed Proanthocyanidins inhibits the reaction [Cisplatin results in decreased expression of BCL2 protein] (PMID 28371137)
- Resveratrol inhibits the reaction [Cisplatin results in decreased expression of BCL2 protein] (PMID 33587916)
- rhoifolin inhibits the reaction [Cisplatin results in decreased expression of BCL2 mRNA] (PMID 37915485)
- Roflumilast inhibits the reaction [Cisplatin results in decreased expression of BCL2 mRNA] (PMID 33757793)
- Roflumilast inhibits the reaction [Cisplatin results in decreased expression of BCL2 protein] (PMID 33757793)
- SB 203580 inhibits the reaction [Cisplatin results in increased phosphorylation of and results in decreased activity of BCL2 protein] (PMID 19428505)
- sodium arsenite inhibits the reaction [Cisplatin results in decreased expression of BCL2 protein] (PMID 12690470)
- Tadalafil inhibits the reaction [Cisplatin results in decreased expression of BCL2 protein] (PMID 32621855)
- theaflavin inhibits the reaction [Cisplatin results in decreased expression of BCL2 protein] (PMID 39978533)
- U 0126 inhibits the reaction [Cisplatin results in increased phosphorylation of and results in decreased activity of BCL2 protein] (PMID 19428505)
- uranyl acetate inhibits the reaction [Cisplatin results in decreased expression of BCL2 protein] (PMID 12690470)
- Venlafaxine Hydrochloride inhibits the reaction [Cisplatin results in decreased expression of BCL2 protein] (PMID 29852128)
- zinc protoporphyrin inhibits the reaction [Tadalafil inhibits the reaction [Cisplatin results in decreased expression of BCL2 protein]] (PMID 32621855)
- SB 203580 promotes the reaction [Cisplatin results in decreased expression of BCL2L1 protein] (PMID 19578154)
- Melatonin inhibits the reaction [Cisplatin results in decreased expression of BDH2 mRNA] (PMID 36006825)
- 3-methyladenine inhibits the reaction [Berberine inhibits the reaction [Cisplatin results in decreased expression of BECN1 protein]] (PMID 39645019)
- Berberine inhibits the reaction [Cisplatin results in decreased expression of BECN1 protein] (PMID 39645019)
- saponin Rb1, Panax notoginsenoside promotes the reaction [Cisplatin results in increased expression of BECN1 protein] (PMID 25598344)
- [CTNNA1 protein affects the susceptibility to Cisplatin] which results in increased cleavage of BID protein (PMID 27989596)
- FSCN2 protein inhibits the reaction [[CTNNA1 protein affects the susceptibility to Cisplatin] which results in increased cleavage of BID protein] (PMID 27989596)
- 2-(4-morpholinyl)-8-phenyl-4H-1-benzopyran-4-one inhibits the reaction [Cisplatin results in increased expression of BIRC5 mRNA] (PMID 20514400)
- Lithium Chloride inhibits the reaction [Cisplatin results in decreased expression of BMI1 protein] (PMID 39608515)
- saponin Rb1, Panax notoginsenoside promotes the reaction [Cisplatin results in increased expression of BNIP3 protein] (PMID 25598344)
- ursodoxicoltaurine promotes the reaction [Cisplatin results in increased expression of CALR mRNA] (PMID 33631298)
- trichostatin A inhibits the reaction [Cisplatin results in decreased expression of CAMK2A mRNA] (PMID 23558232)
- trichostatin A inhibits the reaction [Cisplatin results in decreased expression of CAMK2B mRNA] (PMID 23558232)
- Ondansetron inhibits the reaction [Cisplatin results in increased expression of CASP1 protein] (PMID 38437957)
- Cisplatin results in increased cleavage of and results in increased activity of CASP12 protein (PMID 17567590)
- Eicosanoids analog inhibits the reaction [Cisplatin results in increased expression of CASP12 mRNA] (PMID 23603837)
- Eicosanoids analog inhibits the reaction [Cisplatin results in increased expression of CASP12 protein] (PMID 23603837)
- ursodoxicoltaurine inhibits the reaction [Cisplatin results in increased cleavage of CASP12 protein] (PMID 33631298)
- ursodoxicoltaurine inhibits the reaction [Cisplatin results in increased expression of CASP12 mRNA] (PMID 33631298)
- 2-((aminocarbonyl)amino)-5-(4-fluorophenyl)-3-thiophenecarboxamide inhibits the reaction [Cisplatin results in increased cleavage of CASP3 protein] (PMID 28119452)
- 2-tert-butylhydroquinone inhibits the reaction [Cisplatin results in increased cleavage of CASP3 protein] (PMID 32565124)
- 2-tert-butylhydroquinone inhibits the reaction [Cisplatin results in increased expression of CASP3 mRNA] (PMID 32565124)
- 5,10,15,20-tetrakis(N-methyl-4'-pyridyl)porphyrinato-iron(III) inhibits the reaction [Cisplatin results in increased activity of CASP3 protein] (PMID 19038279)
- acetovanillone inhibits the reaction [Cisplatin results in increased activity of CASP3 protein] (PMID 24291008)
- astragaloside A inhibits the reaction [Cisplatin results in increased expression of CASP3 protein] (PMID 30842369)
- Carvedilol inhibits the reaction [Cisplatin results in increased activity of CASP3 protein] (PMID 21044617)
- Chloroquine inhibits the reaction [trichostatin A inhibits the reaction [Cisplatin results in increased activity of CASP3 protein]] (PMID 29476062)
- Cisplatin results in increased cleavage of and results in increased activity of CASP3 protein (PMID 15315938, 24973089, 28119452)
- Cisplatin results in increased expression of and results in increased activity of CASP3 protein (PMID 31103702)
- CTNNA1 gene affects the reaction [Cisplatin results in increased cleavage of and results in increased activity of CASP3 protein] (PMID 24973089)
- cyclo(Trp-Asp-Pro-Val-Leu) inhibits the reaction [Cisplatin results in increased expression of CASP3] (PMID 24632086)
- Eicosanoids analog inhibits the reaction [Cisplatin results in increased activity of CASP3 protein] (PMID 23603837)
- [epigallocatechin gallate co-treated with coenzyme Q10] inhibits the reaction [Cisplatin results in increased cleavage of CASP3 protein] (PMID 33393703)
